9,10-epoxyoctadeca-12,15-dienoate (cpd23729) in ModelSEED biochemistry

formula C18H29O3, charge -1, mass 294.0; SMILES CC/C=C\C/C=C\CC1OC1CCCCCCCC(=O)[O-]; InChIKey JTEGNNHWOIJBJZ-ZJSQCTGTSA-M

Synonyms: (12Z,15Z)-9,10-epoxyoctadeca-12,15-dienoate; (12Z,15Z)-9,10-epoxyoctadeca-12,15-dienoic acid; (12Z,15Z)-9,10-epoxyoctadecadienoate; 9(10)-EpODE; 9,10-epoxyoctadeca-12,15-dienoic acid

MetaCyc CPD-13089

Formed in:
- 2 NADPH + O2 + Linolenate => H2O + 2 NADP + 9,10-epoxyoctadeca-12,15-dienoate (rxn22454)
- O2 + Linolenate + Reduced flavin <=> H2O + H+ + Flavin + 9,10-epoxyoctadeca-12,15-dienoate (rxn43577, EC 1.14.14.M33)
Consumed in:
- H2O + 9,10-epoxyoctadeca-12,15-dienoate <=> 9,10-dihydroxyoctadeca-12,15-dienoate (rxn22461, EC 3.3.2.10)